Cenpc1 (MGI:MGI:99700)
Organism: Mus musculus
Type: Gene Ontology causal activity model

Annotated activities:
- Cenpc1 has protein binding; input Dnmt3a [physical interaction: PMID 22516971]
- Cenpc1 has protein binding; input Dnmt3b [physical interaction: PMID 22516971]
- Cenpc1 has protein binding; input Mis18a [physical interaction: PMID 22516971]
- Cenpc1 has protein binding; input Meikin [physical interaction: PMID 25533956]
Other statements:
- Cenpc1 (located in condensed chromosome, centromeric region) [direct assay: PMID 15242786]
- Cenpc1 (located in pericentric heterochromatin) [direct assay: PMID 15242786]